EC 3.4.22.45: helper-component proteinase (BRENDA) (part 2 of 3)
Reaction: hydrolyses a Gly-/-Gly bond at its own C-terminus, commonly in the sequence -Tyr-Xaa-Val-Gly-/-Gly, in the processing of the potyviral polyprotein

Protein in potato virus Y: studied in [Verchot 1998, Urcuqui-Inchima 1999a, Urcuqui-Inchima 1999b, Maia 1996a, Maia 1996b, Fukuzawa 2010, Haikonen 2013b, Valli 2018]; P18247 (genome polyprotein, includes helper component proteinase HC-pro; N strain) [Jin 2007]; G2ZHC9 (polyprotein; PVY) [Ala-Poikela 2011]
Natural substrates and products in potato virus Y: HC-Pro + H2O -> ? (the helper component proteinase HC-Pro is a multifunctional protein with three domains: the N-terminal third contributes to viral replication and aphid transmission, the central domain is required for viral vascular transport, and the C-terminal third contains the proteolytic domain. Proteolytic procession occurs at a Gly-Gly bond at its C-terminus. A Tyr-Xaa-Val-Gly-Gly sequence surrounding the cleavage site is highly conserved. The residues Cys649 and His722 within the proteolytic domain are essential for proteolysis) [Verchot 1998]; HC-Pro + H2O -> ? [Urcuqui-Inchima 1999a, Maia 1996b]; HC-Pro + H2O -> ? (the autoproteolytic activity releases its own C-terminus) [Urcuqui-Inchima 1999b]; HC-Pro + H2O -> ? (also possesses RNA binding activity) [Maia 1996a]; the helper component proteinase of potato virus Y interacts translation initiation factors with both eIF4E and eIF(iso)4E from Nicotiana tabacum and to a lesser extent from Solanum tuberosum, with interactions with eIF(iso)4E being stronger, analysis by yeast two-hybrid system assay [Ala-Poikela 2011]; potyvirus helper component + H2O -> ? [Haikonen 2013b]
Specific activity in potato virus Y: interaction studies of the HC-Pro protein of potato virus Y with the 20S proteasome complex from Arabidosis thaliana, interaction in living cells confirmed, N-terminal region (residues 1 to 97), central region (residues 98 to 298) and C-terminal region (residues 299 to 456) assigned, N-terminal region of HC-Pro found to be involved in binding to the 20S proteasome complex, virus transmission process and in the interaction with host proteins [Jin 2007]
Function in potato virus Y: physiological function (the helper component proteinase of potato virus Y interacts translation initiation factors with both eIF4E and eIF(iso)4E from Nicotiana tabacum and to a lesser extent from Solanum tuberosum, with interactions with eIF(iso)4E being stronger. Roles for HCpro and/or translation factors in the potyvirus infection cycle) [Ala-Poikela 2011]; physiological function (the enzyme interacts with the microtubule-associated protein HIP2 in host cells) [Haikonen 2013b]; metabolism (interaction with PAA, PBB, PBE or PAE proteasome subunits. Inhibition of the 20S proteasome. Interaction with NtMinD, NtDXS, CF1beta-subunit of chloroplast ATP synthase and ferrodoxin-5. Reduction of the photosynthesis rate of the host. Interaction with HCPro interacting protein 2 (HIP2) and blocking of HIP2 activity) [Valli 2018]
Source tissue in potato virus Y: virus on leaves of Nicotiana benthamiana [Ala-Poikela 2011]
Variants in potato virus Y: three deletion mutants designed for HC-Pro protein of potato virus Y, HC-Pro1 (residues 98 to 456), HC-Pro2 (residues 1 to 298) and HC-Pro3 (residues 1 to 97) used for yeast two-hybrid analysis [Jin 2007]; mutations of a short variable region affect interactions with a microtubule-associated protein and induce necrotic responses in tobacco leaves [Haikonen 2013b]
Subunits in potato virus Y: dimer (present as a homodimer. The ability to dimerize may be important for aphid transmission, but less so for the other functions of the protein) [Urcuqui-Inchima 1999a]; dimer (2 * 50000, SDS-PAGE) [Maia 1996a]
Molecular weight in potato virus Y: 50000 Da (2 * 50000, SDS-PAGE) [Maia 1996a]
Temperature optimum in potato virus Y: the RNA binding ability is temperature-sensitive [Maia 1996a]
Cloning in potato virus Y: full-length coding sequence of HC-Pro of potato virus Y fused to the GAL4 DNA-binding domain, cloned into pGBKT7 via BamHI/PstI digestion to form pGBKT7-HC-Pro, different plasmid constructs generated, overview of domains and deletion mutants of HC-Pro given, transformation into Saccharomyces cerevisiae after subcloning into pGBKT7 [Jin 2007]; expressed in Nicotiana benthamiana [Fukuzawa 2010]; expression of HCPro with YN fused to the HCpro N terminus in Nicotiana benthamiana, and translation initiation factors eIF(iso)4E (Tiso4Eb and Piso4Eb) and eIF4E (T4Ea and P4Eb) of tobacco (T) and potato (P) with YC fused to the N- or C-terminus. Leaves are infiltrated with pairs of Agrobacterium strains expressing tester proteins tagged with the opposite halves of YFP. Interactions are negative in the YTHS, an artificial system in which protein interactions are tested in the nucleus [Ala-Poikela 2011]
Purification in potato virus Y: recombinant HC-Pro protein of potato virus Y and its deletion mutants [Jin 2007]
Names used in potato virus Y: HC-Pro protein [Jin 2007]; HC-Pro [Fukuzawa 2010]; helper component-proteinase [Fukuzawa 2010]; HcPro [Ala-Poikela 2011, Haikonen 2013b, Valli 2018]; helper component proteinase [Ala-Poikela 2011, Valli 2018]

Protein in Plum pox virus: studied in [Verchot 1998, Valli 2014]; i.e. PPV [Gonzalez-Jara 2005]; P17766 (genome polyprotein; PPV) [Varrelmann 2007]; 3 different strains, plum pox virus-D, plum pox virus-M, plum pox virus-Rec [Gadiou 2009]
Natural substrates and products in Plum pox virus: HC-Pro + H2O -> ? (the helper component proteinase HC-Pro is a multifunctional protein with three domains: the N-terminal third contributes to viral replication and aphid transmission, the central domain is required for viral vascular transport, and the C-terminal third contains the proteolytic domain. Proteolytic procession occurs at a Gly-Gly bond at its C-terminus. A Tyr-Xaa-Val-Gly-Gly sequence surrounding the cleavage site is highly conserved. The residues Cys649 and His722 within the proteolytic domain are essential for proteolysis) [Verchot 1998]
Substrates and products in Plum pox virus: the enzyme shows RNA silencing suppressor activity in transfected Nicotiana benthamiana using Potato virus X, overview [Gonzalez-Jara 2005]
Specific activity in Plum pox virus: characterization of functional domains of helper component protease HC-Pro involved in RNA-silencing suppression activity determined, systematic analysis of silencing suppression function of helper component protease HC-Pro using pentapeptide-insertion scanning mutagenesis presented, regions with different classes of silencing-suppression activity defined, functional map with information on structural domains, biological functions and mutations affecting silencing-suppressor function or viral synergism indicated [Varrelmann 2007]
Function in Plum pox virus: physiological function the enzyme enhances the stability of its cognate capsid protein, positively affecting the yield of virions and consequently improving the infectivity of the viral progeny. This capacity of the enzyme is involved in the coordination of mutually exclusive activities of the viral genome by controlling correct assembly of capsid protein in stable virions [Valli 2014]
Variants in Plum pox virus: inactivation by point mutation HCL134H, inhibits synergism and RNA silencing activity [Gonzalez-Jara 2005]; random-insertion scanning mutagenesis, generation of an pentapeptide-insertion scanning mutagenesis library of helper component protease HC-Pro, performed by using the mutation generation system F701 MGS, pentapeptide scanning mutants in pBIN61S-HC-Pro mapped by restriction digestion, insertion position determined by sequencing [Varrelmann 2007]; C344A/H417A the mutant shows abolished self-cleavage [Valli 2014]; K52E/K52A the mutations disrupt interaction between the enzyme and aphids [Valli 2014]; L134H the mutant shows abolished RNA-silencing suppression [Valli 2014]; P310A/T311A the mutations disrupt interaction between the enzyme and capsid protein [Valli 2014]; RK182,4AA the mutant shows abolished RNA-silencing suppression [Valli 2014]; RK246,7AA the mutant shows abolished RNA-silencing suppression [Valli 2014]; RRH234,5,6AAA the mutant shows abolished self-cleavage [Valli 2014]
Cloning in Plum pox virus: recombinant expression using Potato virus X, PVX, in Nicotiana benthamiana, expression induces the pathogenicity of the Potato virus X manifesting a necrosis in plant and plant death [Gonzalez-Jara 2005]; expressed in Escherichia coli, transformation into Agrobacterium tumefaciens C58C1 by using the binary plant expression vector pBIN61Sa [Varrelmann 2007]; 42 isolates of plum pox virus (different types of strains. plum pox virus-D, plum pox virus-M, plum pox virus-Rec). Single-strand conformation polymorphism analysis and low-stringency single specific primer PCR analysis are performed on the HC-Pro region of the genome for genotyping [Gadiou 2009]
Purification in Plum pox virus: recombinant HC-Pro protein, SDS-PAGE [Varrelmann 2007]
Application in Plum pox virus: agriculture (pentapeptide-insertion scanning mutagenesis shown to be a tool for functional characterization of plant virus proteins) [Varrelmann 2007]
Names used in Plum pox virus: helper component-proteinase [Gonzalez-Jara 2005]; HC-Pro protein [Varrelmann 2007]; HC-Pro [Gadiou 2009]; helper component protease [Gadiou 2009]; HcPro [Valli 2014]

Protein in potato virus A: types PVA-B11 and type PVA-U [Andrejeva 1999]; Q9DIC2 (polyprotein; PVA) [Ala-Poikela 2011]; Q9DIC2 [Haikonen 2013a]; studied in [Haikonen 2013c, Tahmasebi 2017, Valli 2018, Ivanov 2016]
Natural substrates and products in potato virus A: HC-Pro + H2O -> ? [Andrejeva 1999]; the helper component proteinase of potato virus A interacts translation initiation factors with both eIF4E and eIF(iso)4E from Nicotiana tabacum and to a lesser extent from Solanum tuberosum, with interactions with eIF(iso)4E being stronger, analysis by yeast two-hybrid system assay [Ala-Poikela 2011]; potyvirus helper component + H2O -> ? [Haikonen 2013a, Haikonen 2013c]
Function in potato virus A: malfunction (point mutations introduced to a 4E binding motif identified in the C-terminal region of HCpro debilitate interactions of HCpro with translation initiation factors and are detrimental to the virulence of PVA in plants) [Ala-Poikela 2011]; physiological function (the helper component proteinase of potato virus A interacts translation initiation factors with both eIF4E and eIF(iso)4E from Nicotiana tabacum and to a lesser extent from Solanum tuberosum, with interactions with eIF(iso)4E being stronger. Roles for HCpro and/or translation factors in the potyvirus infection cycle) [Ala-Poikela 2011]; malfunction (accumulation of potato virus A is significantly reduced in the HIP2-silenced leaves of Nicotiana benthamiana) [Haikonen 2013c]; physiological function (interaction of the microtubule-associated host protein HIP2 with viral helper component proteinase is important in infection with potato virus A) [Haikonen 2013c]; metabolism (helper component proteinase is a viral suppressor of RNA silencing) [Tahmasebi 2017]; metabolism (interaction with HCPro interacting protein 2 (HIP2) and blocking of HIP2 activity. Involved in the formation of cytoplasmic granules and recruitment of both host and viral factors. Interaction with translation initiation factor eIF4E/eIF(iso)4E and recruitment of translation initiation factors. Interaction with viral proteins VPg and CI and allocation of the proteins at the tip of virions) [Valli 2018]; metabolism (potyviral helper component proteinase is a suppressor of antiviral RNA silencing. HCPro and ARGONAUTE1 (AGO1), the core component of the RNA-induced silencing complex (RISC), interact with each other and are both associated with ribosomes in planta. A mechanism is suggested in which Potyviral helper component proteinase complexes containing viral and host proteins act to suppress antiviral RNA silencing through local disruption of the methionine cycle) [Ivanov 2016]
Source tissue in potato virus A: virus on leaves of Nicotiana benthamiana [Ala-Poikela 2011]
Variants in potato virus A: mutations in the 4E binding site of HCpro reducing virulence of PVA [Ala-Poikela 2011]; certain mutations introduced to the short, variable region of the enzyme increase accumulation of the enzyme and prolong the time which it remains effective in suppression of RNA silencing [Haikonen 2013a]
Cloning in potato virus A: expression of HCPro with YN fused to the HCpro N terminus in Nicotiana benthamiana, and translation initiation factors eIF(iso)4E (Tiso4Eb and Piso4Eb) and eIF4E (T4Ea and P4Eb) of tobacco (T) and potato (P) with YC fused to the N- or C-terminus. Leaves are infiltrated with pairs of Agrobacterium strains expressing tester proteins tagged with the opposite halves of YFP [Ala-Poikela 2011]
Names used in potato virus A: HcPro [Ala-Poikela 2011, Haikonen 2013a, Haikonen 2013c, Valli 2018, Ivanov 2016]; helper component proteinase [Ala-Poikela 2011, Haikonen 2013a, Valli 2018]; PVA HC-Pro [Tahmasebi 2017]

Protein in Soybean mosaic virus: i.e. SMV [Lim 2005]; studied in [Eggenberger 2008, Hajimorad 2008, Seo 2010, Lim 2012]
Natural substrates and products in Soybean mosaic virus: the enzyme is a suppressor of post-transcriptional gene silencing [Lim 2005]; potyvirus helper component + H2O -> ? [Lim 2012]
Variants in Soybean mosaic virus: D446A (mutation does not abolish in vitro interaction between helper-component-proteinase and coat protein) [Seo 2010]; E450A (mutation does not abolish in vitro interaction between helper-component-proteinase and coat protein) [Seo 2010]; H429A (mutation does not abolish in vitro interaction between helper-component-proteinase and coat protein) [Seo 2010]; K432A (mutation does not abolish in vitro interaction between helper-component-proteinase and coat protein) [Seo 2010]; K452A (mutation does not abolish in vitro interaction between helper-component-proteinase and coat protein) [Seo 2010]; R455A (mutation abolishes in vitro interaction between helper-component-proteinase and coat protein) [Seo 2010]; T310A (mutation abolishes in vitro interaction between helper-component-proteinase and coat protein) [Seo 2010]
Subunits in Soybean mosaic virus: x * 43000, SDS-PAGE [Lim 2012]
Molecular weight in Soybean mosaic virus: 43000 Da (x * 43000, SDS-PAGE) [Lim 2012]
Cloning in Soybean mosaic virus: expression in immature Glycine max cotyledonary explants, co-transfection and co-culture with Agrobacterium tumefaciens strain KYRT1 transfected with a hygromycin phosphotransferase gene, the enzyme enhances recorvery of somatic embryos of Glycine max, effects on gene expression, overview [Lim 2005]; HC-Pro is involved in virulence on Rsv1-genotype soybean (Rsv1 is a single dominant resistance gene), influence of single-point mutations on virulence analyzed [Eggenberger 2008]; mutations in HC-Pro for analysing virulence on soybean, HC-Pro complementation of viral protein P3 is essential for virulence on Rsv1-genotype soybean (Rsv1 is a single dominant resistance gene) [Hajimorad 2008]; used in yeast two-hybrid assay [Seo 2010]
Names used in Soybean mosaic virus: HC-Pro [Lim 2005, Eggenberger 2008, Hajimorad 2008, Lim 2012]; helper component-protease [Lim 2005]; helper-component proteinase [Eggenberger 2008, Hajimorad 2008]; helper component-proteinase [Seo 2010]

Protein in papaya ringspot virus: studied in [Verchot 1998, Shen 2010, Siriwan 2014, Valli 2018]; type-W [Yap 2009]; B2CZ54, Hc-Pro (Q06IX7) (B2CZ54: PRSV-W biotype; Hc-Pro (Q06IX7): PRSV-P biotype) [Mangrauthia 2010]
Natural substrates and products in papaya ringspot virus: HC-Pro + H2O -> ? (the helper component proteinase HC-Pro is a multifunctional protein with three domains: the N-terminal third contributes to viral replication and aphid transmission, the central domain is required for viral vascular transport, and the C-terminal third contains the proteolytic domain. Proteolytic procession occurs at a Gly-Gly bond at its C-terminus. A Tyr-Xaa-Val-Gly-Gly sequence surrounding the cleavage site is highly conserved. The residues Cys649 and His722 within the proteolytic domain are essential for proteolysis) [Verchot 1998]; potyvirus helper component + H2O -> ? [Siriwan 2014]
Function in papaya ringspot virus: metabolism (interaction with PAA, PBB, PBE or PAE proteasome subunits. Inhibition of the 20S proteasome. Interaction with papaya calreticulin (PaCRT) and disturbance of Ca21 binding to PaCRT) [Valli 2018]
Subunits in papaya ringspot virus: x * 52000, calculated [Mangrauthia 2010]
Molecular weight in papaya ringspot virus: 52000 Da (x * 52000, calculated) [Mangrauthia 2010]
Cloning in papaya ringspot virus: HC-Pro is indispensable for Papaya ringspot virus infection in zucchini, N-terminus of HC-Pro is involved in systemic infection of PRSV [Yap 2009]; expressed in Escherichia coli and Nicotiana tabacum [Mangrauthia 2010]; used in yeast two-hybrid system, expressed in Escherichia coli, expressed in onion tissue (fusion protein) [Shen 2010]; expressed in Escherichia coli JM109 (DE3) cells [Siriwan 2014]
Purification in papaya ringspot virus: as glutathione S-transferase-tag fusion protein [Shen 2010]; HisTrap column chromatography [Siriwan 2014]
Names used in papaya ringspot virus: HC-Pro [Yap 2009, Shen 2010, Siriwan 2014]; helper-component proteinase [Yap 2009]; helper component proteinase [Mangrauthia 2010, Valli 2018]; helper component-proteinase [Shen 2010]; HcPro [Valli 2018]

Protein in lettuce mosaic virus: studied in [Urcuqui-Inchima 1999a, Plisson 2003, Valli 2018]; i.e. LMV [Ballut 2005]
Natural substrates and products in lettuce mosaic virus: HC-Pro + H2O -> ? [Urcuqui-Inchima 1999a]; the enzyme is involved in different steps of the viral cycle, aphid transmission, replication, and virus cell-to-cell and systemic movement and is a suppressor of posttranscriptional gene silencing [Plisson 2003]; multifunctional HcPro targets the 20S proteasome and affects its enzymic activities, e.g. in RNA trunover, cell division, signal transduction, and translation, overview [Ballut 2005]
KM in lettuce mosaic virus: kinetic of interactions between recombinant His-tagged enzyme and 20S proteasome [Ballut 2005]
Function in lettuce mosaic virus: metabolism (interaction with PAA, PBB, PBE or PAE proteasome subunits. Inhibition of the 20S proteasome. Interaction with viral proteins VPg and CI and allocation of the proteins at the tip of virions) [Valli 2018]
Subunits in lettuce mosaic virus: dimer (present as a homodimer. The ability to dimerize may be important for aphid transmission, but less so for the other functions of the protein) [Urcuqui-Inchima 1999a]; dimer (2 * 53000, the enzyme is a dimer in solution, the N-terminus is not essential for self-interaction, SDS-PAGE) [Plisson 2003]
Molecular weight in lettuce mosaic virus: 53000 Da (2 * 53000, the enzyme is a dimer in solution, the N-terminus is not essential for self-interaction, SDS-PAGE) [Plisson 2003]; 138000 Da (gel filtration) [Plisson 2003]
Crystal structure in lettuce mosaic virus: two-dimensional crystal of the recombinant proteins are successfully grown on Ni2+-chelating lipid monolayxers. Comparison of projection maps of negatively stained crystals reveal that the enzyme is composed of two domains separated by a flexible constriction [Plisson 2003]
Cloning in lettuce mosaic virus: expression of recombinant His-tagged or Strep-tagged enzyme in LMV in plant leaves [Ballut 2005]
Purification in lettuce mosaic virus: His-tagged wild-type enzyme and an N-terminal deletion mutant [Plisson 2003]; recombinant His-tagged enzyme from LMV in plant leaves by nickel affinity chromatography and gel filtration, recombinant Strep-tagged enzyme by ammonum sulfate fractionation and gel filtration [Ballut 2005]
Names used in lettuce mosaic virus: HcPro [Ballut 2005, Valli 2018]; helper component-proteinase [Ballut 2005]; helper component proteinase [Valli 2018]

Protein in clover yellow vein virus: potyvirus, clover yellow vein virus no. 30, induction of lethal necrosis in the broad bean Vicia faba [Yambao 2008]; studied in [Valli 2018]
Specific activity in clover yellow vein virus: involvement of helper component protease HC-Pro in necrotic symptom expression in broad bean Vicia faba indicated, characterization of a spontaneous mutant (MM) that does not induce lethal necrosis on broad bean assigned to helper component protease HC-Pro, mutations T27I and D193Y assigned to putative zinc finger domain and to the N-terminal RNA binding domain, respectively, RNA-silencing suppression activity of helper component protease HC-Pro in Nicotiana benthamiana shown to be weakened by both mutations, T27I and D193Y, respectively [Yambao 2008]
Function in clover yellow vein virus: metabolism (interaction with viral proteins VPg and CI and allocation of the proteins at the tip of virions) [Valli 2018]
Variants in clover yellow vein virus: D193Y (mutants of helper component protease HC-Pro of clover yellow vein virus, generated by site-directed mutagenesis or by PCR-based primer extension mutagenesis, revertant of D193Y also created, single mutant alone does not induce lethal necrosis) [Yambao 2008]; I33 (mutants of helper component protease HC-Pro of clover yellow vein virus generated by site-directed mutagenesis or by PCR-based primer extension mutagenesis) [Yambao 2008]; R51I (mutants of helper component protease HC-Pro of clover yellow vein virus generated by site-directed mutagenesis or by PCR-based primer extension mutagenesis) [Yambao 2008]; T27I (mutants of helper component protease HC-Pro of clover yellow vein virus generated by site-directed mutagenesis or by PCR-based primer extension mutagenesis, revertant of T27I also created, single mutant alone does not induce lethal necrosis but retains ability to induce necrotic symptoms) [Yambao 2008]; T27I/D193Y (double mutant) [Yambao 2008]
Cloning in clover yellow vein virus: wild-type and mutant protein, expressed in Escherichia coli [Yambao 2008]
Purification in clover yellow vein virus: recombinant protein [Yambao 2008]
Application in clover yellow vein virus: agriculture (involvement of helper component protease HC-Pro in necrotic symptom expression in broad bean Vicia faba indicated, functional importance for domains of helper component protease HC-Pro determined) [Yambao 2008]
Names used in clover yellow vein virus: HC-Pro protein [Yambao 2008]; HcPro [Valli 2018]; helper component proteinase [Valli 2018]

Protein in tobacco vein mottling virus: studied in [Verchot 1998, Maia 1996b, Atreya 1993, Atreya 1992, Lim 2012]
Natural substrates and products in tobacco vein mottling virus: HC-Pro + H2O -> ? (the helper component proteinase HC-Pro is a multifunctional protein with three domains: the N-terminal third contributes to viral replication and aphid transmission, the central domain is required for viral vascular transport, and the C-terminal third contains the proteolytic domain. Proteolytic procession occurs at a Gly-Gly bond at its C-terminus. A Tyr-Xaa-Val-Gly-Gly sequence surrounding the cleavage site is highly conserved. The residues Cys649 and His722 within the proteolytic domain are essential for proteolysis) [Verchot 1998]; HC-Pro + H2O -> ? [Maia 1996b, Atreya 1993, Atreya 1992]; potyvirus helper component + H2O -> ? [Lim 2012]
Variants in tobacco vein mottling virus: K51E (defective in aphid transmission activity) [Maia 1996b]; C291S (inactive in aphid transmission) [Atreya 1993]; C305S (active in aphid transmission, similar to wild-type) [Atreya 1993]; K307E (active in aphid transmission) [Atreya 1993]; K307H (inactive in aphid transmission) [Atreya 1993]; K307Q (inactive in aphid transmission) [Atreya 1993]; K307R (active in aphid transmission) [Atreya 1993]
Subunits in tobacco vein mottling virus: x * 35000, SDS-PAGE [Lim 2012]
Molecular weight in tobacco vein mottling virus: 35000 Da (x * 35000, SDS-PAGE) [Lim 2012]
Names used in tobacco vein mottling virus: HC-Pro [Lim 2012]

References:
[Verchot 1998] Verchot, J. Potyvirus helper component proteinase (1998), Handbook of proteolytic enzymes (Barrett, A. J. , Rawlings, N. D. , Woessner, J. F. , eds. ) Academic Press, , 677-679.
[Urcuqui-Inchima 1999a] Urcuqui-Inchima, S.; Walter, J.; Drugeon, G.; German-Retana, S.; Haenni, A.L.; Candresse, T.; Bernardi, F.; Le Gall, O. Potyvirus helper component-proteinase self-interaction in the yeast two-hybrid system and delineation of the interaction domain involved (1999), Virology, 258, 95-99.
[Urcuqui-Inchima 1999b] Urcuqui-Inchima, S.; Maia, I.G.; Drugeon, G.; Haenni, A.L.; Bernardi, F. Effect of mutations within the cys-rich region of potyvirus helper component-proteinase on self-interaction (1999), J. Gen. Virol., 80, 2809-2812.
[Andrejeva 1999] Andrejeva, J.; Puurand, U.; Merits, A.; Rabenstein, F.; Jarvekulg, L.; Valkonen, J.P. Potyvirus helper component-proteinase and coat protein (CP) have coordinated functions in virus-host interactions and the same CP motif affects virus transmission and accumulation (1999), J. Gen. Virol., 80, 1133-1139.
[Maia 1996a] Maia, I.G.; Bernardi, F. Nucleic acid-binding properties of a bacterially expressed potato virus Y helper component-proteinase (1996), J. Gen. Virol., 77, 869-877.
[Maia 1996b] Maia, I.G.; Haenni, A.L.; Bernardi, F. Potyviral HC-Pro: a multifunctional protein (1996), J. Gen. Virol., 77, 1335-1341.
[Atreya 1993] Atreya, C.D.; Pirone, T.P. Mutational analysis of the helper component-proteinase gene of a potyvirus: effects of amino acid substitutions, deletions, and gene replacement on virulence and aphid transmissibility (1993), Proc. Natl. Acad. Sci. USA, 90, 11919-11923.
[Atreya 1992] Atreya, C.D.; Atreya, P.L.; Thornbury, D.W.; Pirone, T.P. Site-directed mutations in the potyvirus HC-Pro gene affect helper component activity, virus accumulation, and symptom expression in infected tobacco plants (1992), Virology, 191, 106-111.
[Plisson 2003] Plisson, C.; Drucker, M.; Blanc, S.; German-Retana, S.; Le Gall, O.; Thomas, D.; Bron, P. Structural characterization of HC-Pro, a plant virus multifunctional protein (2003), J. Biol. Chem., 278, 23753-23761.
[Ballut 2005] Ballut, L.; Drucker, M.; Pugniere, M.; Cambon, F.; Blanc, S.; Roquet, F.; Candresse, T.; Schmid, H.P.; Nicolas, P.; Gall, O.L.; Badaoui, S. HcPro, a multifunctional protein encoded by a plant RNA virus, targets the 20S proteasome and affects its enzymic activities (2005), J. Gen. Virol., 86, 2595-2603.
[Gonzalez-Jara 2005] Gonzalez-Jara, P.; Atencio, F.A.; Martinez-Garcia, B.; Barajas, D.; Tenllado, F.; Diaz-Ruiz, J.R. A single amino acid mutation in the Plum pox virus helper component-proteinase gene abolishes both synergistic and RNA silencing suppression activities (2005), Phytopathology, 95, 894-901.
[Lim 2005] Lim, H.S.; Ko, T.S.; Lambert, K.N.; Kim, H.G.; Korban, S.S.; Hartman, G.L.; Domier, L.L. Soybean mosaic virus helper component-protease enhances somatic embryo production and stabilizes transgene expression in soybean (2005), Plant Physiol. Biochem., 43, 1014-1021.
[Yambao 2008] Yambao, M.L.; Yagihashi, H.; Sekiguchi, H.; Sekiguchi, T.; Sasaki, T.; Sato, M.; Atsumi, G.; Tacahashi, Y.; Nakahara, K.S.; Uyeda, I. Point mutations in helper component protease of clover yellow vein virus are associated with the attenuation of RNA-silencing suppression activity and symptom expression in broad bean (2008), Arch. Virol., 153, 105-115.
[Varrelmann 2007] Varrelmann, M.; Maiss, E.; Pilot, R.; Palkovics, L. Use of pentapeptide-insertion scanning mutagenesis for functional mapping of the plum pox virus helper component proteinase suppressor of gene silencing (2007), J. Gen. Virol., 88, 1005-1015.
[Jin 2007] Jin, Y.; Ma, D.; Dong, J.; Jin, J.; Li, D.; Deng, C.; Wang, T. HC-Pro protein of Potato virus Y can interact with three Arabidopsis 20S proteasome subunits in planta (2007), J. Virol., 81, 12881-12888.
[Gadiou 2009] Gadiou, S.; Safarova, D.; Navratil, M. Differentiation of Plum pox virus isolates by single-strand conformation polymorphism and low-stringency single specific primer PCR analysis of HC-Pro genome region (2009), Acta Virol., 53, 53-56.
[Eggenberger 2008] Eggenberger, A.L.; Hajimorad, M.R.; Hill, J.H. Gain of virulence on Rsv1-genotype soybean by an avirulent Soybean mosaic virus requires concurrent mutations in both P3 and HC-Pro (2008), Mol. Plant Microbe Interact., 21, 931-936.
[Hajimorad 2008] Hajimorad, M.R.; Eggenberger, A.L.; Hill, J.H. Adaptation of Soybean mosaic virus avirulent chimeras containing P3 sequences from virulent strains to Rsv1-genotype soybeans is mediated by mutations in HC-Pro (2008), Mol. Plant Microbe Interact., 21, 937-946.
[Yap 2009] Yap, Y.K.; Duangjit, J.; Panyim, S. N-terminal of Papaya ringspot virus type-W (PRSV-W) helper component proteinase (HC-Pro) is essential for PRSV systemic infection in zucchini (2009), Virus Genes, 38, 461-467.
[Mangrauthia 2010] Mangrauthia, S.K.; Singh, P.; Praveen, S. Genomics of helper component proteinase reveals effective strategy for papaya ringspot virus resistance (2010), Mol. Biotechnol., 44, 22-29.
[Seo 2010] Seo, J.K.; Kang, S.H.; Seo, B.Y.; Jung, J.K.; Kim, K.H. Mutational analysis of interaction between coat protein and helper component-proteinase of Soybean mosaic virus involved in aphid transmission (2010), Mol. Plant Pathol., 11, 265-276.
[Shen 2010] Shen, W.; Yan, P.; Gao, L.; Pan, X.; Wu, J.; Zhou, P. Helper component-proteinase (HC-Pro) protein of Papaya ringspot virus interacts with papaya calreticulin (2010), Mol. Plant Pathol., 11, 335-346.
[Fukuzawa 2010] Fukuzawa, N.; Itchoda, N.; Ishihara, T.; Goto, K.; Masuta, C.; Matsumura, T. HC-Pro, a potyvirus RNA silencing suppressor, cancels cycling of Cucumber mosaic virus in Nicotiana benthamiana plants (2010), Virus Genes, 40, 440-446.
[Ala-Poikela 2011] Ala-Poikela, M.; Goytia, E.; Haikonen, T.; Rajamaeki, M.L.; Valkonen, J.P. Helper component proteinase of the genus Potyvirus is an interaction partner of translation initiation factors eIF(iso)4E and eIF4E and contains a 4E binding motif (2011), J. Virol., 85, 6784-6794.
[Siriwan 2014] Siriwan, W.; Takaya, N.; Roytrakul, S.; Chowpongpang, S. Study of interaction between Papaya ringspot virus HC-Pro and papaya (Carica papaya) proteins (2014), J. Gen. Plant Pathol., 80, 264-271.
[Haikonen 2013a] Haikonen, T.; Rajamaeki, M.L.; Valkonen, J.P. Improved silencing suppression and enhanced heterologous protein expression are achieved using an engineered viral helper component proteinase (2013), J. Virol. Methods, 193, 687-692.
[Valli 2014] Valli, A.; Gallo, A.; Calvo, M.; de Jesus Perez, J.; Garcia, J.A. A novel role of the potyviral helper component proteinase contributes to enhance the yield of viral particles (2014), J. Virol., 88, 9808-9818.
[Haikonen 2013b] Haikonen, T.; Rajamaeki, M.L.; Tian, Y.P.; Valkonen, J.P. Mutation of a short variable region in HCpro protein of potato virus A affects interactions with a microtubule-associated protein and induces necrotic responses in tobacco (2013), Mol. Plant Microbe Interact., 26, 721-733.
[Haikonen 2013c] Haikonen, T.; Rajamaeki, M.L.; Valkonen, J.P. Interaction of the microtubule-associated host protein HIP2 with viral helper component proteinase is important in infection with potato virus A (2013), Mol. Plant Microbe Interact., 26, 734-744.
[Lim 2012] Lim, H.; Jang, C.; Nam, J.; Li, M.; Hong, J.; Bae, H.; Ju, H.; Kim, H.; Ford, R.; Domier, L. Characterization of the in vitro activities of the P1 and helper component proteases of Soybean mosaic virus strain G2 and Tobacco vein mottling virus (2012), Plant Pathol. J., 28, 197-201.
[Tahmasebi 2017] Tahmasebi, A.A.; Afsharifar, A. Cap analog and Potato virus A HC-Pro silencing suppressor improve GFP transient expression using an infectious virus vector in Nicotiana benthamiana (2017), Mol. Biol. Res. Commun., 6, 45-56 .
[Valli 2018] Valli, A.A.; Gallo, A.; Rodamilans, B.; Lopez-Moya, J.J.; Garcia, J.A. The HCPro from the Potyviridae family an enviable multitasking Helper Component that every virus would like to have (2018), Mol. Plant Pathol., 19, 744-763 .
[Ivanov 2016] Ivanov, K.I.; Eskelin, K.; Basic, M.; De, S.; Lohmus, A.; Varjosalo, M.; Maekinen, K. Molecular insights into the function of the viral RNA silencing suppressor HCPro (2016), Plant J., 85, 30-45 .